MNXR203981: reaction in the MetaNetX namespace

Reaction: CO2 + 3-Oxooctadecanoyl-[acyl-carrier protein] + acyl carrier protein = Malonyl-[acyl-carrier protein] + Palmitoyl-ACP (n-C16:0ACP)
Not balanced or not checked.

The same reaction in each source database:
- VMH 3OAS180: h + Malonyl-[acyl-carrier protein] + Palmitoyl-ACP (n-C16:0ACP) => Carbon dioxide + acyl carrier protein + 3-Oxooctadecanoyl-[acyl-carrier protein]
